Text mining of the figure suggests these Homo sapiens genes: TERT, NOP10, NHP2, TPP1, POT1, GAR1, TEN1, STN1, CTC1
Text mining of the figure suggests these Mus musculus genes: Tert, Nop10, Nhp2, Tpp1, Gar1, Ten1, Stn1, Ctc1

Caption: Components for which mutations have been identified in telomere syndromes are indicated in bold type and shaded in blue. Shelterin complex components are made up of six component proteins — telomere repeat-binding factor 1 (TRF1), TRF2, repressor/activator protein 1 (RAP1), TRF1-interacting nuclear protein 2 (TIN2), TIN2-interacting protein 1 (TPP1) and protection of telomeres 1 (POT1) — which are essential for telomere protection and for regulating telomere elongation. The telomerase enzyme complex is comprised of TERT (the reverse transcriptase) and TR (the essential RNA component that contains a template for telomere repeat addition). TR contains a 3′H/ACA box motif that binds the dyskerin protein, which is part of a larger dyskerin complex that also consists of NHP2, NOP10 and GAR1. Note that for simplicity, one dyskerin complex is shown per TR molecule, although two copies are now thought to bind each TR. Telomerase Cajal body protein 1 (TCAB1) binds a Cajal body localization motif in TR and has a role in TR trafficking and biogenesis. In the Cajal body, TR and TERT assemble into a functional holoenzyme complex. The CST complex has three components — conserved telomere protection component 1 (CTC1), suppressor of cdc thirteen 1 (STN1) and telomeric pathway with STN1 (TEN1) — which are thought to function in part in telomere lagging-strand synthesis. Figure adapted, with permission, from Ref. © (2009) Annual Reviews.
Paper: The telomere syndromes. Mary Armanios, et al. Nat Rev Genet. ;13(10):693-704. PMC3548426, F1
Pathway figure: Telomere syndromes
